WHY3 complex
Organism: Arabidopsis thaliana
Complex Portal accession: CPX-3586
Also called: Whirly-3 complex; Whirly 3 complex
Assembly: Homotetramer

Modulates DNA repair in plant chloroplasts by binding single-stranded DNA in a non-sequence-specific manner. Contributes to both basal and specific defense responses. Transcription can be induced by salicylic acid (SA).

Gene Ontology: salicylic acid mediated signaling pathway (GO:0009863); single-stranded DNA binding (GO:0003697); mRNA binding (GO:0003729); DNA repair (GO:0006281); chloroplast (GO:0009507); DNA repair complex (GO:1990391); double-stranded DNA binding (GO:0003690)

Components:
1. WHY3 (Single-stranded DNA-binding protein WHY3, chloroplastic, UniProt Q66GR6), 4 copies

PDB structures: 4koq
Evidence: physical interaction evidence used in manual assertion (ECO:0000353)